Reaction: H2O + Phenolic phosphate <-> Phosphate + Phenol (SABIO-RK)

Homo sapiens: alkaline phosphatase (EC 3.1.3.1), ALPL (P05186). Source: A novel alkaline phosphatase isozyme in human adipose tissue (PMID 3100109).
  - H2O + Phenolic phosphate => Phosphate + Phenol; tissue adipose tissue; rate law Michaelis-Menten; pH 10.1, 37 °C; Km(Phenolic phosphate) 0.0016 M, concentration(Phenolic phosphate) 0 to 0.01 M
  - Phenolic phosphate + H2O => Phenol + Phosphate; tissue liver; rate law Michaelis-Menten; pH 10.1, 37 °C; concentration(Phenolic phosphate) 0 to 0.01 M, Km(Phenolic phosphate) 0.0017 M
Homo sapiens: alkaline phosphatase (EC 3.1.3.1), ALPP (P05187). Source: A novel alkaline phosphatase isozyme in human adipose tissue (PMID 3100109).
  - H2O + Phenolic phosphate => Phenol + Phosphate; tissue placenta; rate law Michaelis-Menten; pH 10.1, 37 °C; Km(Phenolic phosphate) 0.0011 M, concentration(Phenolic phosphate) 0 to 0.01 M
Homo sapiens: alkaline phosphatase (EC 3.1.3.1), ALPI (P09923). Source: A novel alkaline phosphatase isozyme in human adipose tissue (PMID 3100109).
  - H2O + Phenolic phosphate => Phenol + Phosphate; tissue small intestine; rate law Michaelis-Menten; pH 10.1, 37 °C; concentration(Phenolic phosphate) 0 to 0.01 M, Km(Phenolic phosphate) 0.0012 M
Homo sapiens: acid phosphatase (EC 3.1.3.2), ACP5 (P13686). Source: Purification and characterization of a tartrate-resistant acid phosphatase from human osteoclastomas (PMID 2775236).
  - Phenolic phosphate + H2O => Phenol + Phosphate; tissue osteoclastoma cell; rate law Michaelis-Menten; pH 5.7, 25 °C; concentration(unknown compound) 0.00025 to 0.004 M, kcat/Km(Phenolic phosphate) 102 M^-1 s^-1, concentration(Phenolic phosphate) 0.00025 to 0.004 M, kcat 62 s^-1, Km(Phenolic phosphate) 0.000606 M
Lupinus luteus: acid phosphatase (EC 3.1.3.2). Source: Purification and characterization of acid phosphatase from yellow lupin (Lupinus luteus) seeds (PMID 9300805).
  - Phenolic phosphate + H2O => Phosphate + Phenol; tissue seed; rate law Michaelis-Menten; recombinant; pH 5.4, 30 °C; Vmax 0.0352 ± 0.0015 katal g^-1, Km(Phenolic phosphate) 0.00027 ± 5e-05 M, Vmax/Km(Phenolic phosphate) 130.4 katal M^-1 g^-1
Musa acuminata: acid phosphatase (EC 3.1.3.2). Source: Purification and characterization of banana fruit acid phosphatase (PMID 11800388).
  - H2O + Phenolic phosphate => Phenol + Phosphate; tissue fruit; rate law Michaelis-Menten; pH 5.8, 45 °C; Km(Phenolic phosphate) 0.0021 M, Vmax/Km(Phenolic phosphate) 5.25 katal M^-1 g^-1, Vmax 0.01103 katal g^-1, specific enz. activity 8.333e-08 to 3.333e-07 katal l^-1
Saccharomyces cerevisiae: protein-tyrosine-phosphatase (EC 3.1.3.48), CDC14 (Q00684). Source: Kinetic and Mechanistic Studies of a Cell Cycle Protein Phosphatase Cdc14 (PMID 15128740).
  - Phenolic phosphate + H2O => Phosphate + Phenol; rate law Michaelis-Menten; recombinant; pH 7, 30 °C; Km(Phenolic phosphate) 0.0111 ± 0.0008 M, kcat/Km(Phenolic phosphate) 225 ± 3 M^-1 s^-1, kcat 2.55 ± 0.2 s^-1, pKa 9.99
Solanum lycopersicum: acid phosphatase (EC 3.1.3.2), P83379. Source: Purification and characterization of two secreted purple acid phosphatase isozymes from phosphate-starved tomato (Lycopersicon esculentum) cell cultures (PMID 12473124).
  - Phenolic phosphate + H2O => Phenol + Phosphate; rate law Michaelis-Menten; pH 5.3, 40 °C; Vmax 0.009084 katal g^-1, Vmax/Km(Phenolic phosphate) 1.717 katal M^-1 g^-1, specific enz. activity 4.167e-07 to 4.167e-06 katal l^-1, Km(Phenolic phosphate) 0.0053 M, concentration(Phenolic phosphate) 0 to 0.005 M
Solanum lycopersicum: acid phosphatase (EC 3.1.3.2), P83380. Source: Purification and characterization of two secreted purple acid phosphatase isozymes from phosphate-starved tomato (Lycopersicon esculentum) cell cultures (PMID 12473124).
  - Phenolic phosphate + H2O => Phosphate + Phenol; rate law Michaelis-Menten; pH 5.3, 40 °C; Km(Phenolic phosphate) 0.0021 M, Vmax 0.003 katal g^-1, Vmax/Km(Phenolic phosphate) 1.433 katal M^-1 g^-1, specific enz. activity 4.167e-07 to 4.167e-06 katal l^-1, concentration(Phenolic phosphate) 0 to 0.005 M